Dopamine signalling
Organism: Homo sapiens
Source: CellChatDB v2

Ligand -> receptor pairs (+ joins subunits):
DDC+SLC18A1 -> DRD1 (non-protein signaling; PMID 33750903, 35679960, 15521361)
DDC+SLC18A2 -> DRD1 (non-protein signaling; PMID 33750903, 35679960, 15521361)
DDC+SLC6A3 -> DRD1 (non-protein signaling; PMID 33750903, 35679960, 15521361)
DDC+SLC18A1 -> DRD2 (non-protein signaling; PMID 33750903, 35679960, 15521361)
DDC+SLC18A2 -> DRD2 (non-protein signaling; PMID 33750903, 35679960, 15521361)
DDC+SLC6A3 -> DRD2 (non-protein signaling; PMID 33750903, 35679960, 15521361)
DDC+SLC18A1 -> DRD3 (non-protein signaling; PMID 33750903, 35679960, 15521361)
DDC+SLC18A2 -> DRD3 (non-protein signaling; PMID 33750903, 35679960, 15521361)
DDC+SLC6A3 -> DRD3 (non-protein signaling; PMID 33750903, 35679960, 15521361)
DDC+SLC18A1 -> DRD4 (non-protein signaling; PMID 33750903, 35679960, 15521361)
DDC+SLC18A2 -> DRD4 (non-protein signaling; PMID 33750903, 35679960, 15521361)
DDC+SLC6A3 -> DRD4 (non-protein signaling; PMID 33750903, 35679960, 15521361)
DDC+SLC18A1 -> DRD5 (non-protein signaling; PMID 33750903, 35679960, 15521361)
DDC+SLC18A2 -> DRD5 (non-protein signaling; PMID 33750903, 35679960, 15521361)
DDC+SLC6A3 -> DRD5 (non-protein signaling; PMID 33750903, 35679960, 15521361)

Ligand-side genes: DDC (Aromatic-L-amino-acid decarboxylase); SLC18A1 (Chromaffin granule amine transporter); SLC18A2 (Synaptic vesicular amine transporter); SLC6A3 (Sodium-dependent dopamine transporter)
Receptor genes: DRD1 (Dopamine receptor D1); DRD2 (Dopamine receptor D2); DRD3 (Dopamine receptor D3); DRD4 (Dopamine receptor D4); DRD5 (Dopamine receptor D5)